drospirenone
organism not stated, Comparative Toxicogenomics Database, MeSH C035144

Drospirenone binds to protein:
- AR, NR3C1, PGR (PMID 1493716)

Interactions in context:
- drospirenone inhibits the reaction [AKR1B10 protein results in increased reduction of 4-(N-methyl-N-nitrosamino)-1-(3-pyridyl)-1-butanone] (PMID 28257955)
- drospirenone inhibits the reaction [AKR1C1 protein results in increased reduction of 4-(N-methyl-N-nitrosamino)-1-(3-pyridyl)-1-butanone] (PMID 28257955)
- drospirenone inhibits the reaction [AKR1C2 protein results in increased reduction of 4-(N-methyl-N-nitrosamino)-1-(3-pyridyl)-1-butanone] (PMID 28257955)
- drospirenone inhibits the reaction [AKR1C4 protein results in increased reduction of 4-(N-methyl-N-nitrosamino)-1-(3-pyridyl)-1-butanone] (PMID 28257955)
